TP73 (tumor protein p73)
Homo sapiens, CollecTRI

Content: signed transcription factor to target gene interactions collected from curated and text-mined resources

Activated targets (33):
- BBC3 (BCL2 binding component 3): ExTRI, GEREDB, SIGNOR, TRRUST; PMID 15650240, 15865927, 17700533, 18565851, 18579560, 19421143
- FASN (fatty acid synthase): ExTRI, HTRI, NTNU curated; PMID 16582625, 19861536
- IGFBP3 (insulin like growth factor binding protein 3): ExTRI, GEREDB; PMID 15713654
- PRODH (proline dehydrogenase 1): ExTRI, NTNU curated; PMID 23861960
- CRYAB (crystallin alpha B): ExTRI, NTNU curated; PMID 19777343
- FAS (Fas cell surface death receptor): ExTRI, GEREDB, NTNU curated; PMID 15805279, 16741250, 18343378, 19615968
- CASP3 (caspase 3): ExTRI, GEREDB; PMID 18384375
- S100A2 (S100 calcium binding protein A2): ExTRI, NTNU curated; PMID 16449968
- SERPINF1 (serpin family F member 1): ExTRI, GEREDB; PMID 15856012, 18546269
- KCNQ1 (potassium voltage-gated channel subfamily Q member 1): GEREDB; PMID 11891335
- TP53I3 (tumor protein p53 inducible protein 3): GEREDB; PMID 10777217
- GADD45A (growth arrest and DNA damage inducible alpha): ExTRI, GEREDB; PMID 10435630
- CASP1 (caspase 1): ExTRI, GEREDB; PMID 16135520, 17725714
- HAGH (hydroxyacylglutathione hydrolase): ExTRI, GEREDB; PMID 16831876
- HMOX1 (heme oxygenase 1): ExTRI, NTNU curated; PMID 21552291
- CDKN1A (cyclin dependent kinase inhibitor 1A): DoRothEA-A, ExTRI, GOA, SIGNOR, TRRUST; PMID 10207112, 10435630, 11172610, 12639967, 12676926, 12841870, 12934105, 14614455, 15790310, 16193303, 17611664, 17700533 and 6 more
- VDR (vitamin D receptor): ExTRI, GEREDB, TRRUST; PMID 17716971
- CCNE1 (cyclin E1): ExTRI, NTNU curated; PMID 11526499
- NCAM1 (neural cell adhesion molecule 1): GEREDB; PMID 10809758
- FGF2 (fibroblast growth factor 2): GEREDB; PMID 11704858
- BID (BH3 interacting domain death agonist): GEREDB; PMID 16741250
- PMAIP1 (phorbol-12-myristate-13-acetate-induced protein 1): ExTRI, SIGNOR, TRRUST; PMID 17700533, 20160496, 20195489, 20591651
- IRF5 (interferon regulatory factor 5): GEREDB; PMID 20507321
- YBX1 (Y-box binding protein 1): ExTRI, NTNU curated; PMID 12080043
- HSF1 (heat shock transcription factor 1): GEREDB; PMID 15081420
- JAG2 (jagged canonical Notch ligand 2): ExTRI, NTNU curated; PMID 11641404
- BAX (BCL2 associated X, apoptosis regulator): ExTRI, GOA, TRRUST; PMID 10559267, 11748232, 17346710, 17521288, 18034190, 18418051, 18421303, 18644986, 19067706
- PDGFB (platelet derived growth factor subunit B): GEREDB; PMID 11704858
- SERPINB5 (serpin family B member 5): GEREDB; PMID 15578720
- JAG1 (jagged canonical Notch ligand 1): ExTRI, NTNU curated; PMID 11641404
- SHH (sonic hedgehog signaling molecule): ExTRI, GEREDB; PMID 17050669
- ADA (adenosine deaminase): ExTRI, GEREDB, HTRI; PMID 14647469, 19861536
- CDKN1C (cyclin dependent kinase inhibitor 1C): ExTRI, GEREDB; PMID 11891335, 15985436, 16405903, 17045206, 18513743

Repressed targets (13):
- CCNB1 (cyclin B1): ExTRI, GEREDB; PMID 15737644
- STMN1 (stathmin 1): GEREDB; PMID 12748190
- TERT (telomerase reverse transcriptase): ExTRI, GEREDB, TFactS, TRRUST; PMID 15734740, 16205639, 16234237, 22496369
- CKS2 (CDC28 protein kinase regulatory subunit 2): ExTRI, NTNU curated; PMID 17336302
- CKS1B (CDC28 protein kinase regulatory subunit 1B): ExTRI, NTNU curated; PMID 17377499
- CCND1 (cyclin D1): ExTRI, GEREDB; PMID 16526280, 22842668
- VEGFA (vascular endothelial growth factor A): ExTRI, NTNU curated; PMID 10918605
- BIRC5 (baculoviral IAP repeat containing 5): ExTRI, GEREDB, TRRUST; PMID 12748190, 15225415, 19067706
- CDK1 (cyclin dependent kinase 1): DoRothEA-A, ExTRI, GEREDB, HTRI, NTNU curated, TRRUST; PMID 11593387, 19067706, 19861536
- CDC25A (cell division cycle 25A): ExTRI, NTNU curated; PMID 17001315
- SP1 (Sp1 transcription factor): GEREDB; PMID 15737644
- CDC25C (cell division cycle 25C): ExTRI, HTRI, NTNU curated; PMID 11396965, 19861536
- PLK1 (polo like kinase 1): ExTRI, NTNU curated; PMID 23948487

Targets with no sign in the literature, counted as activated by default (80):
- ABCB1 (ATP binding cassette subfamily B member 1): ExTRI, GEREDB; PMID 15634666
- AFP (alpha fetoprotein): ExTRI; PMID 16203738
- ALB (albumin): ExTRI; PMID 17984115
- APOD (apolipoprotein D): ExTRI; PMID 19001418
- APP (amyloid beta precursor protein): ExTRI; PMID 12439932
- AQP1 (aquaporin 1 (Colton blood group)): ExTRI; PMID 10435630
- AQP3 (aquaporin 3 (Gill blood group)): ExTRI, NTNU curated, TRRUST; PMID 11231003
- ATG5 (autophagy related 5): ExTRI; PMID 23912709
- AVP (arginine vasopressin): ExTRI; PMID 11382762
- BAG1 (BAG cochaperone 1): ExTRI; PMID 19293798
- BAK1 (BCL2 antagonist/killer 1): ExTRI; PMID 21233848
- BCL2 (BCL2 apoptosis regulator): ExTRI; PMID 22842668
- BDKRB2 (bradykinin receptor B2): ExTRI; PMID 15805112
- BIK (BCL2 interacting killer): ExTRI; PMID 22873408
- CABLES1 (Cdk5 and Abl enzyme substrate 1): TRRUST; PMID 11706030
- CADM1 (cell adhesion molecule 1): ExTRI; PMID 19047905
- CASP2 (caspase 2): ExTRI; PMID 18611950
- CASP8AP2 (caspase 8 associated protein 2): ExTRI; PMID 21725362
- CCND3 (cyclin D3): HTRI; PMID 19861536
- CCNG1 (cyclin G1): ExTRI; PMID 12642871
- CD44 (CD44 molecule (IN blood group)): ExTRI; PMID 21930790
- CDH1 (cadherin 1): ExTRI; PMID 11309270, 22842668
- CDKN2A (cyclin dependent kinase inhibitor 2A): ExTRI; PMID 11309270, 11870517, 12766778, 14733783, 18555006, 18829110
- CDKN2B (cyclin dependent kinase inhibitor 2B): ExTRI; PMID 11309270, 18829110
- CHEK2 (checkpoint kinase 2): ExTRI; PMID 18829110
- CREBBP (CREB binding lysine acetyltransferase): ExTRI; PMID 10435630, 10648616, 11172610
- DAPK1 (death associated protein kinase 1): ExTRI; PMID 11309270, 18829110, 19047905
- E2F1 (E2F transcription factor 1): TRRUST; PMID 19363520
- EEF1A1 (eukaryotic translation elongation factor 1 alpha 1): ExTRI; PMID 23799104
- EGFR (epidermal growth factor receptor): ExTRI; PMID 19597475, 22842668
- EPHA2 (EPH receptor A2): ExTRI, NTNU curated; PMID 11641774
- ERBB2 (erb-b2 receptor tyrosine kinase 2): ExTRI; PMID 21127199, 22842668
- FDXR (ferredoxin reductase): ExTRI, TRRUST; PMID 12370809
- FGFR3 (fibroblast growth factor receptor 3): ExTRI; PMID 20298673
- FLT1 (fms related receptor tyrosine kinase 1): ExTRI; PMID 20422012
- FOSL1 (FOS like 1, AP-1 transcription factor subunit): GEREDB; PMID 17496887
- GAST (gastrin): ExTRI; PMID 16636659
- GNB1L (G protein subunit beta 1 like): ExTRI; PMID 20160496
- GSTP1 (glutathione S-transferase pi 1): ExTRI; PMID 11309270
- IFNA1 (interferon alpha 1): ExTRI; PMID 21399658
- IFNG (interferon gamma): ExTRI; PMID 16135520
- IGF1R (insulin like growth factor 1 receptor): ExTRI; PMID 16181796
- INSR (insulin receptor): ExTRI; PMID 16181796
- ITCH (itchy E3 ubiquitin protein ligase): ExTRI; PMID 18701449
- KAT2B (lysine acetyltransferase 2B): ExTRI; PMID 14614455
- KRAS (KRas proto-oncogene, GTPase): ExTRI; PMID 18555006
- MDM2 (MDM2 proto-oncogene): ExTRI, TRRUST; PMID 10207051, 10469568, 11245471, 15734740, 20156675, 20921405
- MDM4 (MDM4 regulator of p53): ExTRI; PMID 10469568
- MGMT (O-6-methylguanine-DNA methyltransferase): ExTRI; PMID 11309270
- MLH1 (mutL homolog 1): ExTRI; PMID 11309270, 18829110
- MLH3 (mutL homolog 3): ExTRI; PMID 19558638
- MRPL41 (mitochondrial ribosomal protein L41): ExTRI; PMID 10777217
- NCOA4 (nuclear receptor coactivator 4): ExTRI; PMID 11956239
- NFYA (nuclear transcription factor Y subunit alpha): ExTRI; PMID 15454570
- NLRC4 (NLR family CARD domain containing 4): ExTRI; PMID 17535448
- P2RY4 (pyrimidinergic receptor P2Y4): ExTRI; PMID 16652159
- PDGFRB (platelet derived growth factor receptor beta): ExTRI; PMID 15454570, 19952113
- PLPP1 (phospholipid phosphatase 1): GEREDB; PMID 17169329
- POLD2 (DNA polymerase delta 2, accessory subunit): HTRI; PMID 19861536
- PPIA (peptidylprolyl isomerase A): ExTRI; PMID 11172610
- PSRC1 (proline and serine rich coiled-coil 1): ExTRI; PMID 12082536
- PTEN (phosphatase and tensin homolog): ExTRI; PMID 19173293
- RBL2 (RB transcriptional corepressor like 2): ExTRI; PMID 12185589
- RBM38 (RNA binding motif protein 38): ExTRI; PMID 22508983
- RCHY1 (ring finger and CHY zinc finger domain containing 1): ExTRI; PMID 21994467
- RRM2B (ribonucleotide reductase regulatory TP53 inducible subunit M2B): GEREDB; PMID 10980602
- SHISA5 (shisa family member 5): ExTRI; PMID 15650240
- SLC5A5 (solute carrier family 5 member 5): ExTRI; PMID 24052075
- TAT (tyrosine aminotransferase): ExTRI; PMID 16135803
- THOP1 (thimet oligopeptidase 1): ExTRI; PMID 21436470
- TIMP3 (TIMP metallopeptidase inhibitor 3): ExTRI; PMID 11309270
- TNF (tumor necrosis factor): ExTRI; PMID 17725714, 21933882
- TNFRSF11A (TNF receptor superfamily member 11a): ExTRI; PMID 11172610
- TP53 (tumor protein p53): ExTRI, GEREDB; PMID 10207051, 10606650, 10698502, 11313982, 11382762, 12427762, 15734740, 16849542, 17822668, 18555006, 19861536, 20197393 and 2 more
- TP53AIP1 (tumor protein p53 regulated apoptosis inducing protein 1): ExTRI; PMID 15031205
- TP63 (tumor protein p63): ExTRI; PMID 16413471, 18026135, 21436470
- TP73 (tumor protein p73): ExTRI; PMID 10574463, 10815895, 11786399, 12766778, 14602923, 14760085, 16193303, 16990849, 17700533, 17822668, 17980704, 18611950 and 11 more
- TRIM32 (tripartite motif containing 32): ExTRI; PMID 23828567
- UHRF1 (ubiquitin like with PHD and ring finger domains 1): ExTRI; PMID 21496237
- WNT4 (Wnt family member 4): ExTRI, GEREDB; PMID 16343436, 20161747
